ROM2 (SGD:S000004363)
Organism: Saccharomyces cerevisiae S288C
Type: Gene Ontology causal activity model

Annotated activities:
- ROM2 has guanyl-nucleotide exchange factor activity; input RHO1 [physical interaction: PMID 8641285]
- ROM2 has guanyl-nucleotide exchange factor activity [direct assay: PMID 8641285]
- ROM2 acts in positive regulation of endocytosis [mutant phenotype: PMID 14593073]
- ROM2 acts in positive regulation of mitotic actomyosin contractile ring assembly (happens during mitotic anaphase) [genetic interaction: PMID 16763112]
- ROM2 acts in establishment of cell polarity [mutant phenotype: PMID 9348527]
- ROM2 acts in small GTPase-mediated signal transduction [physical interaction: PMID 8641285]
- ROM2 acts in regulation of fungal-type cell wall organization [genetic interaction: PMID 9545237]
- ROM2 has phosphatidylinositol-4,5-bisphosphate binding [direct assay: PMID 12015967]
Other statements:
- ROM2 (located in cell periphery) [high throughput direct assay: PMID 26928762]
- ROM2 (located in cellular bud tip) [direct assay: PMID 9348527]
- ROM2 (located in incipient cellular bud site) [direct assay: PMID 9348527]
- ROM2 (located in mating projection tip) [direct assay: PMID 9348527]
- ROM2 (located in nucleus) [high throughput direct assay: PMID 26928762]